SynGO synapse annotation of Chrnb2
Organism: Mus musculus
Type: Gene Ontology causal activity model
Rationale: Fig.3: "The effect of 3 μm nicotine on DA release was reduced by half in both α4-/- and α6-/- animals (compared with α4+/+ and α6+/+ animals, respectively) and completely abolished in α4-/-α6-/- or β2-/- animals (Fig. 3A).". Experimental description: ".... reduced the effect of 3 μm nicotine on DA release by 50% in α4+/+ or α6+/+ mice whole striatum ..."
Gene products: Chrnb2

Annotated activities:
1. activity of Chrnb2 [cell fractionation, knockout, radioisotope assay: PMID 12944511]
   part of: presynaptic modulation of chemical synaptic transmission (occurs in dopaminergic synapse (part of striatum)) [PMID 12944511]